APP (amyloid beta precursor protein)
Homo sapiens, CollecTRI2

Regulator class: other regulator or complex
Content: signed links from curated resources and from text mining of abstracts (ExTRI2); counts in brackets are statements of an increase or a decrease

Activated targets (16):
- AGER (advanced glycosylation end-product specific receptor): GOA; PMID 15457210
- ARG1 (arginase 1): GOA; PMID 22198949
- CCL5 (C-C motif chemokine ligand 5): GOA; PMID 20037584
- CCND1 (cyclin D1): GOA; PMID 23164821
- DKK1 (dickkopf Wnt signaling pathway inhibitor 1): GOA; PMID 23164821
- EGR1 (early growth response 1): GOA; PMID 23164821
- FCGR2B (Fc gamma receptor IIb): GOA
- FOS (Fos proto-oncogene, AP-1 transcription factor subunit): GOA; PMID 23164821
- IL10 (interleukin 10): GOA; PMID 22198949
- IL1B (interleukin 1 beta): GOA; PMID 20037584
- KLF10 (KLF transcription factor 10): GOA; PMID 23164821
- NAB2 (NGFI-A binding protein 2): GOA
- NEDD4 (NEDD4 E3 ubiquitin protein ligase): GOA; PMID 26006083
- PFKFB3 (6-phosphofructo-2-kinase/fructose-2,6-biphosphatase 3): GOA; PMID 29061364
- PTEN (phosphatase and tensin homolog): GOA; PMID 28008308
- ROCK1 (Rho associated coiled-coil containing protein kinase 1): GOA; PMID 27853422

Repressed targets (9):
- ABCB1 (ATP binding cassette subfamily B member 1): GOA; PMID 26006083
- AXIN2 (axin 2): GOA; PMID 18234671
- CLU (clusterin): GOA; PMID 21803450
- CCL2 (C-C motif chemokine ligand 2): GOA; PMID 22198949
- TNF (tumor necrosis factor): GOA; PMID 22198949
- LRP1 (LDL receptor related protein 1): GOA; PMID 20005821
- LEF1 (lymphoid enhancer binding factor 1): GOA; PMID 18234671
- SLC40A1 (solute carrier family 40 member 1): GOA; PMID 29061364
- BECN1 (beclin 1): GOA

Targets with no sign in the literature, given a positive sign by the database's default rules (6):
- FZD5 (frizzled class receptor 5): GOA
- MME (membrane metalloendopeptidase): GOA; PMID 19057576
- ABCC1 (ATP binding cassette subfamily C member 1 (ABCC1 blood group)): GOA; PMID 26200696
- SLC8A3 (solute carrier family 8 member A3): GOA
- WNT5A (Wnt family member 5A): GOA
- SLC8A2 (solute carrier family 8 member A2): GOA
